Thermodynamics of the reactions of threonin-tRNA ligase (EC 6.1.1.3), NIST TECRDB

ATP(aq) + L-threonine(aq) + tRNA-Thr(aq) = AMP(aq) + pyrophosphate(aq) + L-threonyl-tRNA-Thr(aq)
  60LEA/GLA Method: radioactivity.
  - K' 0.37, T 310.16 K, pH 7, rating B